Adipocytokine signaling pathway in humans (KEGG hsa04920)
A STAT3 of Addiction: Adipose Tissue, Adipocytokine Signalling and STAT3 as Mediators of Metabolic Remodelling in the Tumour Microenvironment. Rose Kadye, et al. Cells. 2020 Apr;9(4):1043. PMC7226520, F3

The adipocytokine signaling pathway in humans (KEGG hsa04920). Image reused with permission [,,].

Possible Homo sapiens genes, matched automatically to the figure's text: MTOR, TRADD, TNF, TRAF2, SOCS3, LEP, LEPR, STAT3, AGRP, NPY, PPARA
